Reaction: H(+) (MNXM1) + O2 (MNXM735438) + NADPH (MNXM738702) + 5-methoxy-2-methyl-3-(all-trans-decaprenyl)benzene-1,4-diol (MNXM9808) = 3-demethylubiquinol-10 (MNXM36398) + NADP(+) (MNXM5) + H2O (WATER)
Mass and charge balanced.

The same reaction in each source database:
- BiGG: H2O H2O + Nicotinamide adenine dinucleotide phosphate + 3-Demethylubiquinol-10 = H+ + Nicotinamide adenine dinucleotide phosphate - reduced + O2 O2 + 6-Methoxy-3-Methyl-2-All-Trans-Decaprenyl-1,4-Benzoquinol
- VMH: O2 + h + Nicotinamide adenine dinucleotide phosphate - reduced + 6-Methoxy-3-Methyl-2-All-Trans-Decaprenyl-1,4-Benzoquinol => Water + Nicotinamide adenine dinucleotide phosphate + 3-Demethylubiquinol-10

Names: HMR 6909

Source identifiers: BiGG HMR_6909, VMH HMR_6909
MetaNetX MNXR158840
